MNXR155390: Uptake of cyclosporine by the enterocytes

Reaction: cyclosporin A [side 1] = cyclosporin A [side 2]
Mass and charge balanced. Transport between compartments.
Compounds:
- cyclosporin A (MNXM1371321; chebi:4031), C62H111N11O12, charge 0, SMILES C/C=C/C[C@@H](C)[C@@H](O)[C@H]1C(=O)N[C@@H](CC)C(=O)N(C)CC(=O)N(C)[C@@H](CC(C)C)C(=O)N[C@@H](C(C)C)C(=O)N(C)[C@@H](CC(C)C)C(=O)N[C@@H](C)C(=O)N[C@H](C)C(=O)N(C)[C@@H](CC(C)C)C(=O)N(C)[C@@H](CC(C)C)C(=O)N(C)[C@@H](C(C)C)C(=O)N1C

The same reaction in each source database:
- BiGG CSAitr: Cyclosporine [endoplasmic reticulum] = Cyclosporine [cytosol]
- BiGG CSAtd (Uptake of cyclosporine by the enterocytes): Cyclosporine [cytosol] = Cyclosporine [extracellular]
- BiGG EX_csa_e (Exchange reaction for cyclosporine in intestinal lumen): Cyclosporine [model boundary] = Cyclosporine [extracellular]
- VMH CSAitr: cyclosporine [cytosol] => cyclosporine [endoplasmic reticulum]
- VMH CSAtd: cyclosporine [extracellular] => cyclosporine [cytosol]
